a trans-delta2-cis,cis-delta13,31-C50:3-[acp] (cpd28620) in ModelSEED biochemistry

formula C64H118N3O9PR2S, charge 0; SMILES *[NH2+][C@@H](COP(=O)([O-])OCC(C)(C)[C@@H](O)C(=O)NCCC(=O)NCCSC(=O)/C=C/CCCCCCCCC/C=C\CCCCCCCCCCCCCCCC/C=C\CCCCCCCCCCCCCCCCCC)C(*)=O

Synonyms: trans-D2-cis-cis-D13-31-C50-3-ACPs

MetaCyc trans-D2-cis-cis-D13-31-C50-3-ACPs

Formed in:
- a cis,cis-delta13,31-3-hydroxyC50:2-[acp] <=> H2O + a trans-delta2-cis,cis-delta13,31-C50:3-[acp] (rxn26538)
Consumed in:
- NADH + H+ + a trans-delta2-cis,cis-delta13,31-C50:3-[acp] <=> NAD + a cis,cis-delta13,31-C50:2-[acp] (rxn26540, EC 1.3.1.10, 1.3.1.al)